# Linzagolix
KEGG drug group DG03061

[Members]
* D11608  Linzagolix (USAN/INN)
* D11609  Linzagolix choline (JAN/USAN)

[Comment]
* ATC code: H01CC04
